A compound

## Properties
* Formula: C21H40N7O15P
* Exact mass: 661.232
* Mol weight: 661.554

## Reactions
* ATP + Streptomycin <=> ADP + this compound (R02227, EC 2.7.1.87)

Name of this compound: Streptomycin 3''-phosphate
KEGG compound C03731

## Cross-references
* PubChem: 6495
* ChEBI: 15715
* NIKKAJI: J2.745.225F
